Organism: Homo sapiens
Source: DisGeNet, disease

Members (12):
- CACNA1F, GNAT1, GNB3, GPR179, GRM6, LRIT3, NYX, PDE6B, RHO, SAG, SLC24A1, TRPM1

Category: Night Blindness, Congenital Stationary, Type 1A